Kinetic measurements of one enzymatic reaction
Drosophila melanogaster: peptidyl-dipeptidase A (EC 3.4.15.1), Ance (Q10714). Source: The Drosophila melanogaster-related angiotensin-I-converting enzymes Acer and Ance--distinct enzymic characteristics and alternative expression during pupal development (PMID 9839949).
  forward direction; recombinant; pH 8.3, 37 °C; kcat/Km(Hip-His-Leu-NH2) 1.9e+04 ± 7000 M^-1 s^-1, concentration(Hip-His-Leu-NH2) 5e-05 to 0.002 M, kcat 204.2 ± 141.5 s^-1, concentration(unknown compound) 5e-09 to 1e-08 M, Km(Hip-His-Leu-NH2) 0.01026 ± 0.00384 M
Drosophila melanogaster: peptidyl-dipeptidase A (EC 3.4.15.1), Acer (Q9VLJ6). Source: The Drosophila melanogaster-related angiotensin-I-converting enzymes Acer and Ance--distinct enzymic characteristics and alternative expression during pupal development (PMID 9839949).
  forward direction; recombinant; pH 8.3, 37 °C; concentration(unknown compound) 5e-08 M, Km(Hip-His-Leu-NH2) 0.00435 ± 0.00155 M, kcat/Km(Hip-His-Leu-NH2) 860 ± 210 M^-1 s^-1, kcat 3.75 ± 2.15 s^-1, concentration(Hip-His-Leu-NH2) 5e-05 to 0.002 M

Reaction: H2O + Hip-His-Leu-NH2 <-> Hippurate + His-Leu-NH2 (SABIO-RK)
MetaNetX Reaction: MNXR141607